Organism: Escherichia coli K-12
Assembly: Heteroundecamer

Components:
tonB (Protein TonB, UniProt P02929), 1 copy
exbB (Biopolymer transport protein ExbB, UniProt P0ABU7), 6 copies
exbD (Biopolymer transport protein ExbD, UniProt P0ABV2), 3 copies
fhuE (Hydroxamate siderophore receptor FhuE, UniProt P16869), 1 copy

PDB structures: 5sv1, 5zfp, 5zfu, 5zfv
Evidence: biological system reconstruction evidence based on inference from background scientific knowledge used in manual assertion (ECO:0005547)
References: PMID 20420522

Complex: Ferric-coprogen outer membrane transporter complex
Complex Portal accession: CPX-3579
Also called: Iron (III) hydroxamate ABC transporter; Ferric coprogen receptor complex

A member of the TonB-dependent transporter family (TBDTs) which binds and then transports Fe3+ complexed to sideraphores such as coprogen, ferrioxamine B, and rhodotorulic acid across the outer membrane. Sideraphore transport requires an outer membrane receptor (fhuE), which is relatively specific for its ligand. The ligand-bound receptor then physically interacts with the TonB protein. TBDTs are energy-dependent gated channels that usually transport large metal complexes which cannot fit through porins, and are too scarce to enter by mass-action-driven transport. Energy-dependent uptake through TBDTs requires interaction with TonB in complex with exbB and exbD in the inner membrane, ExbBD. TonB undergoes rapid energized movement driven by ExbBD which harvests the electrochemical force from the electrochemical proton gradient created by the proton gradient across the inner membrane and convert it into rotational motion. Hence, tonB may pull or twist the N-termini of TBDTs to promote transport of substrates into the periplasm. ATP-binding-cassette (ABC) transporters subsequently move the ferric-siderophore (Fe3+) through the periplasm and inner membrane.

Properties: The lumen of fhuE, a 22-stranded beta-barrel outer membrane protein, is blocked by an N-terminal plug, or cork, domain preventing passive transit of ferric siderophore. The binding of a ferric-sideraphore induces an allosteric rearrangement of the plug domain, releasing a conserved motif, the Ton-box into the periplasmic space, where it forms a 1:1 complex. The transmembrane helix at the N-terminus of TonB forms a complex with exbB and exbD, which form the proton channel that energizes uptake through TonB. Pentameric and hexameric exbB complexes coexist in detergent micelles and within lipid bilayers, and the ratio of the hexamer to the pentamer increases with pH, similar to the pH dependence of the macroscopic channel conductance. This, and the channel volume of the respective assemblies suggests that the pentamer is less active and the hexamer more active.

Gene Ontology: membrane (GO:0016020); transmembrane transporter complex (GO:1902495); ferric iron binding (GO:0008199); high-affinity ferric iron transmembrane transporter activity (GO:0015092); ferric iron transmembrane transporter activity (GO:0015091); siderophore transmembrane transporter activity (GO:0015343); cellular iron ion homeostasis (GO:0006879)